# NAT10 (N-acetyltransferase 10)

Organism: Homo sapiens
Source: iPTMnet

Substrates (acetylation sites) (1):
- CENATAC (centrosomal AT-AC splicing factor): K31 (UniProt); PMID 31722219
